ferrous sulfate
Bos taurus, Comparative Toxicogenomics Database, MeSH C020748

Interactions in context:
- [Arachidonic Acid co-treated with ferrous sulfate co-treated with Ascorbic Acid] affects the metabolism of ALB protein (PMID 16582421)
- [Docosahexaenoic Acids co-treated with ferrous sulfate co-treated with Ascorbic Acid] affects the metabolism of ALB protein (PMID 16582421)
- [Linoleic Acid co-treated with ferrous sulfate co-treated with Ascorbic Acid] affects the metabolism of ALB protein (PMID 16582421)

Effects on cell and tissue processes:
- [Spermine binds to Cardiolipins] promotes the reaction [[Adenosine Diphosphate co-treated with ferrous sulfate] results in increased membrane lipid catabolic process] (PMID 8394269)
